Dynamics of alkannin/shikonin biosynthesis in response to jasmonate and salicylic acid in Lithospermum officinale
Dynamics of alkannin/shikonin biosynthesis in response to jasmonate and salicylic acid in Lithospermum officinale. Muhammad Ahmad, et al. Sci Rep. 2022;12:17093. PMC9554848, F7

Hypothetical model of MeJA mediated A/S biosynthesis and growth reduction in L. officinale. MeJA elicitation leads to increased biosynthesis of JA-Ile which might be perceived by unidentified COI1 receptors leading to degradation of JAZs and relieving repression of MYC2. MYC2 might then directly upregulate the expression of precursors (mevalonate and/or phenylpropanoid) and/or A/S pathway genes leading to enhanced A/S biosynthesis. LeMYB1 and WRKY40 might directly increase the expression of pathway genes (crossed arrow) or interact with MYC2 to regulate A/S biosynthesis. Cross talk of MeJA-mediated JAZs with GA signalling might have led to the reduced growth of L. officinale. Blunt arrows represent inhibitory effects while complete arrows depict promoting effects. Red letters show genes that coexpressed in the red subnetwork.
